A KEGG ortholog group

## Functional classification
KEGG Orthology (KO) > Brite Hierarchies > Protein families: genetic information processing > Spliceosome
KEGG Orthology (KO) > Brite Hierarchies > RNA family > Non-coding RNAs
Spliceosome > Splicing related RNAs
Non-coding RNAs > Other eukaryotic RNA > Small Cajal body-specific RNA

This ortholog is small Cajal body-specific RNA 7.
KEGG ortholog K27166
Symbol: SCARNA7, U90

## Genes in model organisms
Homo sapiens (human): SCARNA7
Mus musculus (house mouse): Gm22009
Rattus norvegicus (rat): Scarna7

## References
Darzacq X et al. Cajal body-specific small nuclear RNAs: a novel class of 2'-O-methylation and pseudouridylation guide RNAs. EMBO J 21:2746-56 (2002) PMID:12032087
